Organism: Pseudomonas aeruginosa PAO1
Source: PAMDB

Proteins
probable histidine/phenylalanine ammonia-lyase (PA5093)

Metabolites
ATP; coenzyme+A; (E)-cinnamoyl-CoA; AMP; diphosphate; L-phenylalanine; trans-cinnamate; ammonium

Pathway: trans -cinnamoyl-CoA biosynthesis (PWY-6457)